ABCB7 (Homo sapiens): relations recorded in Comparative Toxicogenomics Database
Gene-to-gene relations here were derived automatically, often by joining two papers through a shared chemical. They need not mean that one gene acts on the other.

ABCB7 has its state changed by OGA; SLC10A1 [PMID 27129696, 32209977].
ABCB7 is affected by CGP 52608 [PMID 28238834]; Resveratrol [PMID 23557933]; aflatoxin B1 [PMID 30157460]; aristolochic acid A [PMID 33212167]; benzo[a]pyrene [PMID 27901495]; cadmium atom [PMID 35301059]; carbamazepine [PMID 17112801]; cyclosporin A [PMID 25562108]; dicrotophos [PMID 28302478]; doxorubicin [PMID 29803840]; enzyme inhibitor [PMID 23301498]; fluorescein 5-isothiocyanate; ivermectin [PMID 32959892]; menadione [PMID 20044591]; paracetamol [PMID 29067470, 33387578]; ribonucleotide; tunicamycin [PMID 22378314]; valproic acid [PMID 23179753, 25192806, 25979313, 27188386].
ABCB7 is in a complex with RORA.